MNXR119770: 3',5'-nucleoside bisphosphate phosphatase

Reaction: a nucleoside 3',5'-bisphosphate + H2O = a nucleoside 5'-phosphate + phosphate
Mass and charge balanced.
Compounds:
- a nucleoside 3',5'-bisphosphate (MNXM728970; metacycM:Nucleoside-3-5-bisphosphate), C5H6O9P2*2, charge -4, SMILES [*][C@@H]1[C@H](OP(=O)([O-])[O-])[C@@H](COP(=O)([O-])[O-])O[C@H]1[*]
- H2O (WATER; mnx:WATER), H2O, charge 0, SMILES [H]O[H]
- a nucleoside 5'-phosphate (MNXM737907; chebi:57867), C5H7O6P*2, charge -2, SMILES [*][C@@H]1[C@H](O)[C@@H](COP(=O)([O-])[O-])O[C@H]1[*]
- phosphate (MNXM9; chebi:43474), HO4P, charge -2, SMILES [H]OP(=O)([O-])[O-]
EC numbers: 3.1.3.97 (3',5'-nucleoside bisphosphate phosphatase)

The same reaction in each source database:
- MetaCyc RXN-16009: a nucleoside 3',5'-bisphosphate + H2O => a nucleoside 5'-monophosphate + phosphate
